MNXR135687: 2-Acyl-sn-glycero-3-phosphoethanolamine (n-C12:0) transporter via facilitated diffusion (periplasm)

Reaction: 2-Acyl-sn-glycero-3-phosphoethanolamine dodecanoyl (MNXM146494) [side 1] = 2-Acyl-sn-glycero-3-phosphoethanolamine dodecanoyl (MNXM146494) [side 2]
Mass and charge balanced. Transport between compartments.
Compounds:
- 2-Acyl-sn-glycero-3-phosphoethanolamine dodecanoyl (MNXM146494; seedM:cpd15336)

The same reaction in each source database:
- ModelSEED rxn07939 (2-Acyl-sn-glycero-3-phosphoethanolamine (n-C12:0) transporter via facilitated diffusion (periplasm); 2-Acyl-sn-glycero-3-phosphoethanolamine (n-C12:0) transporter via facilitated diffusion; 2AGPE120tipp): 2-Acyl-sn-glycero-3-phosphoethanolamine dodecanoyl [outside] = 2-Acyl-sn-glycero-3-phosphoethanolamine dodecanoyl [inside]
